One subsystem of iCstr1197FB23 (BioModels MODEL2304270003), a genome-scale metabolic model of Corynebacterium striatum: 1 reaction.

1. 4-hydroxy-2-oxopentanoate aldolase, EC 4.1.2.n4, 4.1.3.39
   4-Hydroxy-2-oxopentanoate => Acetaldehyde + Pyruvate  (default)
   KEGG R00750; MetaNetX MNXR100679

Subsystem: Dioxin degradation